SLC3A1: pathway-derived functional interactions
Reactome functional interaction network. Organism: Homo sapiens.

SLC3A1 is functionally linked, without direction, to [same complex] SLC7A9.